Enzyme class EC 6.1.-.-: Ligases > Forming carbon-oxygen bonds

Members:

- EC 6.1.1.-: Ligases forming aminoacyl-tRNA and related compounds
- EC 6.1.2.-: Acid--alcohol ligases (ester synthases)
- EC 6.1.3.-: Cyclo-ligases
